Possible Homo sapiens genes, matched automatically to the figure's text: TPMT, GMPS, RAC1, TG

Caption: Simplified metabolic pathway of thiopurines. Bold lines represent the purine salvage pathway in which the pharmacologically active metabolites [6-thioguanine nucleotides (6-TGN)] are formed, whereas dotted lines represent the competing pathways. Azathioprine (AZA) is converted into mercaptopurine (MP) by separating the imidazole group. Mercaptopurine is subsequently metabolized into 6-TGN through a multistep pathway, by the enzymes hypoxanthine–guanine phosphoribosyl transferase (HGPRT), inosine monophosphate dehydrogenase (IMPDH), and guanosine monophosphate synthetase (GMPS). Through competing pathways, MP is converted by xanthine oxidase (XO) into 6-thiouric acid (6-TUA) or by TPMT into 6-methylmercaptopurine (6-MMP) and 6-methylmercaptopurine ribonucleotides (6-MMPR). Thioguanine (TG) is converted into 6-TGN in 1 step through the purine salvage pathway for which only HGPRT is necessary. Thioguanine may also be transformed into 6-methylthioguanine (6-MTG) by TPMT or into 6-TUA by guanine deaminase (GD) and XO. 6-TGN consists of 6-thioguanine monophosphate (6-TGMP), 6-thioguanine diphosphate (6-TGDP), and 6-thioguanine triphosphate (6-TGTP). The 6-TGTP nucleotides target Rac1 and finally induce T-cell apoptosis.
Paper: Analytical Pitfalls of Therapeutic Drug Monitoring of Thiopurines in Patients With Inflammatory Bowel Disease. Melek Simsek, et al. Ther Drug Monit. 2017 Dec;39(6):584-588. PMC5690305, F1
Pathway figure: Simplified metabolic pathway of thiopurines
